Organism: Streptococcus gordonii str. Challis substr. CH1
Source: RegPrecise 3
Regulator type: RNA regulatory element
Size: 3 genes in 1 operons
Method: comparative genomics reconstruction; positions are relative to the first gene's start codon

Regulated operons:
Operon glyQ-glyS-ylaC
  Element: TAATCTTTTTTAGAA... at -255 (score 47.5)
  glyQ (SGO_0568): Glycyl-tRNA synthetase alpha chain (EC 6.1.1.14)
  glyS (SGO_0569): Glycyl-tRNA synthetase beta chain (EC 6.1.1.14)
  ylaC (SGO_0570): hypothetical protein

Regulon: T-box(Gly) regulon
Biological process: Amino acid metabolism
Effector: Gly-tRNA
Regulator family: RF00230
Regulog: T-box(Gly) - Streptococcaceae
